a beta-D-Gal-(1<->1')-ceramide + UDP-alpha-D-galactose = alpha-D-Gal-(1->4)-beta-D-Gal-(1<->1')-Cer + UDP + H(+)
Rhea reaction RHEA:60044

Participants:
- a beta-D-Gal-(1<->1')-ceramide [β-galactosylceramide]: CHEBI:143593; formula C10H17NO8R2, charge 0; SMILES [1*]C(=O)N[C@@H](CO[C@@H]1O[C@H](CO)[C@H](O)[C@H](O)[C@H]1O)[C@@H]([2*])O
- UDP-alpha-D-galactose [UDP-α-D-galactose(2−)]: CHEBI:66914; formula C15H22N2O17P2, charge -2; SMILES O=c1ccn([C@@H]2O[C@H](COP(=O)([O-])OP(=O)([O-])O[C@H]3O[C@H](CO)[C@H](O)[C@H](O)[C@H]3O)[C@@H](O)[C@H]2O)c(=O)[nH]1
- alpha-D-Gal-(1->4)-beta-D-Gal-(1<->1')-Cer [α-D-galactosyl-(1→4)-β-D-galactosyl-(1↔1')-ceramide]: CHEBI:143594; formula C16H27NO13R2, charge 0; SMILES [1*][C@@H](O)[C@H](CO[C@@H]1O[C@H](CO)[C@H](O[C@H]2O[C@H](CO)[C@H](O)[C@H](O)[C@H]2O)[C@H](O)[C@H]1O)NC([2*])=O
- UDP [UDP(3−)]: CHEBI:58223; formula C9H11N2O12P2, charge -3; SMILES O=c1ccn([C@@H]2O[C@H](COP(=O)([O-])OP(=O)([O-])[O-])[C@@H](O)[C@H]2O)c(=O)[nH]1
- H(+) [hydron]: CHEBI:15378; formula H, charge 1; SMILES [H+]
Reaction SMILES (left to right): [1*]C(=O)N[C@@H](CO[C@@H]1O[C@H](CO)[C@H](O)[C@H](O)[C@H]1O)[C@@H]([2*])O.O=C1C=CN([C@@H]2O[C@H](COP(=O)([O-])OP(=O)([O-])O[C@H]3O[C@H](CO)[C@H](O)[C@H](O)[C@H]3O)[C@@H](O)[C@H]2O)C(=O)N1>>[1*][C@@H](O)[C@H](CO[C@@H]1O[C@H](CO)[C@H](O[C@H]2O[C@H](CO)[C@H](O)[C@H](O)[C@H]2O)[C@H](O)[C@H]1O)NC([2*])=O.O=C1C=CN([C@@H]2O[C@H](COP(=O)([O-])OP(=O)([O-])[O-])[C@@H](O)[C@H]2O)C(=O)N1.[H+]
Status: approved, chemically balanced.
General form of 1 reaction(s):
- a beta-D-galactosyl-(1<->1')-N-acylsphing-4-enine + UDP-alpha-D-galactose = alpha-D-Gal-(1->4)-beta-D-Gal-(1<->1')-Cer(d18:1(4E)) + UDP + H(+) (RHEA:60060)

Enzymes curated in Swiss-Prot (6 proteins, 6 organisms):
- Homo sapiens (Human): A4GALT, Lactosylceramide 4-alpha-galactosyltransferase (Q9NPC4; physiological direction left-to-right; experimental; PMID:10748143)
- Gorilla gorilla gorilla (Western lowland gorilla): A4GALT, Lactosylceramide 4-alpha-galactosyltransferase (Q9N290; physiological direction left-to-right; by similarity)
- Mus musculus (Mouse): A4galt, Lactosylceramide 4-alpha-galactosyltransferase (Q67BJ4; physiological direction left-to-right; by similarity)
- Pan troglodytes (Chimpanzee): A4GALT, Lactosylceramide 4-alpha-galactosyltransferase (Q9N291; physiological direction left-to-right; by similarity)
- Pongo pygmaeus (Bornean orangutan): A4GALT, Lactosylceramide 4-alpha-galactosyltransferase (Q9N289; physiological direction left-to-right; by similarity)
- Rattus norvegicus (Rat): A4galt, Lactosylceramide 4-alpha-galactosyltransferase (Q9JI93; physiological direction left-to-right; by similarity)

Literature: PMID:10748143
